Organism: Saccharomyces cerevisiae S288C
EC: 5.3.1.24

Reactions catalysed
 N-(5-phosphoribosyl)-anthranilate => 1-(2-carboxyphenylamino)-1-deoxy-D-ribulose 5-phosphate

Enzyme or complex: N-(5'-phosphoribosyl)anthranilate isomerase (TRP1, UniProt P00912)